Pathway figure: Exploring the Molecular Complexity of Medulloblastoma: Implications for Diagnosis and Treatment
Paper: Exploring the Molecular Complexity of Medulloblastoma: Implications for Diagnosis and Treatment. Julian S. Rechberger, et al. Diagnostics (Basel). 2023 Jul;13(14):2398. PMC10378552, F2
Possible Homo sapiens genes, matched automatically to the figure's text: SUFU, SHH, SMO, PTCH1, MTOR

Caption: Main pathways of interest for targeted therapies in medulloblastoma. SHH pathway: in the absence of SHH, PTCH1 suppresses SMO activation. This suppression is released upon binding of SHH. Active SMO promotes GLI dissociation from SUFU, allowing for its translocation to the nucleus. The SMO inhibitors vismodegib and sonidegib and the CK2 inhibitor silmitasertib have been used to target this pathway. PI3K/AKT/mTOR pathway: PI3K/AKT/mTOR signaling pathway alterations play a crucial role in medulloblastoma. Several drugs that inhibit either PI3K, mTOR, or both are undergoing clinical evaluation. CDK signaling pathway: the cyclin D-CDK4/6 complex phosphorylates Rb, preventing binding of the E2F transcription factor. Translocation of E2F to the nucleus promotes S-phase entry and progression. Several clinical trials using CDK4/6 inhibitors in medulloblastoma are ongoing. Abbreviations: SHH, sonic hedgehog; SMO, smoothened; PTCH1, patched 1; SUFU, suppressor of fused homolog; GLI, glioma-associated oncogene homolog; CK2, casein kinase 2; PI3K, phosphatidylinositol-3-kinase; AKT, protein kinase B; mTOR, mechanistic target of rapamycin; CDK, cyclin-dependent kinase; Rb, retinoblastoma. Created with BioRender.com (accessed on 1 May 2023).
